Snd1 (staphylococcal nuclease and tudor domain containing 1)
Mus musculus, TRRUST v2

Content: regulatory links found by sentence-based text mining and checked by hand

Activated targets (1):
- E2f1 (E2F transcription factor 1): PMID 25627688
